SynGO synapse annotation of Pclo
GO-CAM causal activity model. Organism: Mus musculus.
Rationale: This publication provides evidence that Piccolo is involved in presynaptic vesicle clustering. In neuronal cultures of Piccolo knockout mice, with additional knockdown of Bassoon, there is a reduction in the in the number of vesicles per synaptic bouton (Figure 4G-H). There also appears to be a reduction of the number of docked vesicles (Figure 4L, N), but it unclear whether this is a direct effect, or caused indirectly by a reduction in vesicle clustering. Knockout of Piccolo alone had no effect on vesicle clustering or docking, suggesting that Piccolo and Bassoon may be redundant in this. The data presented in this paper should be considered with some caution. The genetic manipulation to delete Piccolo is a hypomorph, meaning that some Piccolo splice variants are still expressed (Waites et.al. 2011). In addition, due to the very large size of Piccolo, available techniques make it difficult to accurately measure Piccolo levels in cell lysates. Waites et.al. also shows that Piccolo regulates the assembly of presynaptic F-actin, which is in line with phenotype in vesicle clustering.. Experimental description: Mutant mice were generated by homologous recombination experiments with R1 embryonic stem cells and genotyped as described in SI Materials and Methods.
Gene products: Pclo

Annotated activities:
1. activity of Pclo [PMID 20332206]
   part of: synaptic vesicle clustering (occurs in cerebral cortex) [PMID 20332206]